A KEGG ortholog group

Pathways
- Cell cycle - yeast (map04111)

Name of this ortholog: cell cycle arrest protein BFA1
KEGG ortholog K02181
Symbol: BFA1

Genes in model organisms
- Saccharomyces cerevisiae (budding yeast): BFA1

References
- Kim J et al. Different levels of Bfa1/Bub2 GAP activity are required to prevent mitotic exit of budding yeast depending on the type of perturbations. Mol Biol Cell 19:4328-40 (2008) PMID:18667533
